Organism: Saccharomyces cerevisiae S288C
EC: 2.4.1.-
Location: Endoplasmic reticulum membrane; Multi-pass membrane protein
General function: Involved in transferase activity, transferring hexosyl groups
Specific function: Mannosyltransferase involved in glycosylphosphatidylinositol-anchor biosynthesis. Transfers the second mannose to the glycosylphosphatidylinositol during GPI precursor assembly

Reactions
6-O-{2-O-[(2-aminoethyl)phosphoryl]-alpha-D-mannosyl-(1->4)-alpha-D-glucosaminyl}-O-acyl-1-phosphatidyl-1D-myo-inositol + dolichyl D-mannosyl phosphate <=> dolichyl phosphate + 6-O-{alpha-D-mannosyl-(1->6)-2-O-[(2-aminoethyl)phosphoryl]-alpha-D-mannosyl-(1->4)-alpha-D-glucosaminyl}-O-acyl-1-phosphatidyl-1D-myo-inositol [endoplasmic reticulum] (PMID 7813418, 15623507, 15720390)

Metabolites
dolichyl D-mannosyl phosphate; dolichyl phosphate

Gene Ontology
Component: organelle membrane; endoplasmic reticulum membrane; cell part; membrane; membrane part; intrinsic to membrane; integral to membrane
Function: catalytic activity; transferase activity; transferase activity, transferring glycosyl groups; transferase activity, transferring hexosyl groups
Process: metabolic process; macromolecule metabolic process; macromolecule modification; protein modification process; protein amino acid lipidation; GPI anchor biosynthetic process

References
PMID 7813418, PMID 15720390, PMID 15623507

Protein: GPI mannosyltransferase 2 (GPI18, YBR004C, UniProt P38211); also called GPI mannosyltransferase II, GPI-MT-II, Glycosylphosphatidylinositol-anchor biosynthesis protein 18